Pathway: biotin biosynthesis
Organism: Francisella tularensis subsp. tularensis (strain SCHU S4 / Schu 4)

Class: Cofactor biosynthesis

Sub-pathway: biotin from 7,8-diaminononanoate
Step 1 of 2: ATP-dependent dethiobiotin synthetase BioD, gene bioD (FTT_0934c), UniProt Q5NGB5, EC 6.3.3.3
  (7R,8S)-7,8-diammoniononanoate + CO2 + ATP = (4R,5S)-dethiobiotin + ADP + phosphate + 3 H(+) [RHEA:15805]
  Cofactors: Mg(2+)
  Location: Cytoplasm
  Function: Catalyzes a mechanistically unusual reaction, the ATP-dependent insertion of CO2 between the N7 and N8 nitrogen atoms of 7,8-diaminopelargonic acid (DAPA, also called 7,8-diammoniononanoate) to form a ureido ring.
  Evidence for the pathway: by sequence model
Step 2 of 2: Biotin synthase, gene bioB (FTT_0937c), UniProt Q5NGB2, EC 2.8.1.6
  (4R,5S)-dethiobiotin + (sulfur carrier)-SH + 2 reduced [2Fe-2S]-[ferredoxin] + 2 S-adenosyl-L-methionine = (sulfur carrier)-H + biotin + 2 5'-deoxyadenosine + 2 L-methionine + 2 oxidized [2Fe-2S]-[ferredoxin] [RHEA:22060]
  Cofactors: [4Fe-4S] cluster, [2Fe-2S] cluster
  Evidence for the pathway: by sequence model
